Operon: coaX to cysK operon
Species: Bacillus subtilis 168
Database: SubtiWiki

Genes in order:
1. coaX (BSU_00700): pantothenate kinase
2. yacC (BSU_00710): putative disulfide bond chaperone
3. yacD (BSU_00720): unknown
4. cysK (BSU_00730): cysteine synthase

Sigma factor: sigM
Activated by: spx
